L-sulfolactate (cpd15906) in ModelSEED biochemistry

formula C3H4O6S, charge -2, mass 168.0

BiGG sl__L

Formed in:
- H2O + L-sulfolactyl phosphate <=> Phosphate + L-sulfolactate (rxn10592)
Consumed in:
- NAD + L-sulfolactate <=> NADH + H+ + 3-Sulfopyruvate (rxn10601)
- NADP + L-sulfolactate <=> NADPH + H+ + 3-Sulfopyruvate (rxn10602)